Ceramide signalling

Organism: Homo sapiens
Source: Reactome R-HSA-193681; GO: apoptotic signaling pathway (GO:0097190)

In certain cell types, ligand binding to p75NTR leads to ceramide production, which can mediate either cell survival (e.g. in noecotical subplate neurons) or apoptosis (e.g. in oligodendrocytes). Low levels of ceramide are also able to stimulate axonal outgrowth in hippocampal neurons.
Evidence (PubMed): 12676795

Parent pathway: p75 NTR receptor-mediated signalling

Steps in order:

(1) Sphingomyelinase is activated by the NGF:p75NTR complex
Reaction: Mg2+ + SMPD2 -> Active N-SMase:Mg2+
Location: plasma membrane
Catalyst: mature NGF homodimer:p75NTR, transmembrane signaling receptor activity
NGF binding to p75NTR activates N-SMase (Neutral sphingomyelinase), and possibly A-SMase (acid sphingomyelinase), an enzyme that converts sphingomyelin to ceramide. The mode and mechanism of interaction between p75 and N-SMase have not been determined but is thought to involve the recruitment of Mg2+ to the active site of the enzyme.
Where:
  Active N-SMase:Mg2+ = complex of Mg2+, SMPD2
  mature NGF homodimer:p75NTR = complex of mature beta-NGF homodimer, NGFR
  mature beta-NGF homodimer = complex of 2 NGF
Follows, from another pathway: NGF homodimer binds to p75NTR (in NFG and proNGF binds to p75NTR)
Next: step 2

(2) Production of ceramide which can activate JNK and other targets
Reaction: SPHM + H2O -> CERA + ChoP
Location: cytosol
Catalyst: Active N-SMase:Mg2+ [plasma membrane], sphingomyelin phosphodiesterase activity (EC 3.1.4.12)
Sphingomyielinase promotes the conversion of sphingomyelin to ceramide. Ceramide can activate JNK and other targets. The molecular details of the p75NTR-activated ceramide signalling cascade are only partially understood.
Where:
  SPHM = sphingomyelin d18:1
  CERA = N-acylsphingoid
  ChoP = phosphocholine

Genes (3): NGF, NGFR, SMPD2